Furin (gene FURIN, UniProt Q28193, BMDBP01309)

Organism: Bos taurus
Type: enzyme
EC: 3.4.21.75
General function: Posttranslational modification, protein turnover, chaperones
Specific function: Ubiquitous endoprotease within constitutive secretory pathways capable of cleavage at the RX(K/R)R consensus motif (PubMed:7806563). Mediates processing of TGFB1, an essential step in TGF-beta-1 activation (By similarity).

Associated metabolites
Calcium